A KEGG ortholog group

Functional classification
  KEGG Orthology (KO) > Not Included in Pathway or Brite > Unclassified: genetic information processing > Viral proteins

This ortholog is Ralstonia phage major coat protein.
KEGG ortholog K27024
